Drug: Bimagrumab (JAN/USAN/INN)
KEGG drug D10620

[Properties]
Type: Peptide Monoclonal antibody
Sequence: (Heavy chain) QVQLVQSGAE VKKPGASVKV SCKASGYTFT SSYINWVRQA PGQGLEWMGT INPVSGSTSY AQKFQGRVTM TRDTSISTAY MELSRLRSDD TAVYYCARGG WFDYWGQGTL VTVSSASTKG PSVFPLAPSS KSTSGGTAAL GCLVKDYFPE PVTVSWNSGA LTSGVHTFPA VLQSSGLYSL SSVVTVPSSS LGTQTYICNV NHKPSNTKVD KRVEPKSCDK THTCPPCPAP EAAGGPSVFL FPPKPKDTLM ISRTPEVTCV VVDVSHEDPE VKFNWYVDGV EVHNAKTKPR EEQYNSTYRV VSVLTVLHQD WLNGKEYKCK VSNKALPAPI EKTISKAKGQ PREPQVYTLP PSREEMTKNQ VSLTCLVKGF YPSDIAVEWE SNGQPENNYK TTPPVLDSDG SFFLYSKLTV DKSRWQQGNV FSCSVMHEAL HNHYTQKSLS LSPGK (Light chain) QSALTQPASV SGSPGQSITI SCTGTSSDVG SYNYVNWYQQ HPGKAPKLMI YGVSKRPSGV SNRFSGSKSG NTASLTISGL QAEDEADYYC GTFAGGSYYG VFGGGTKLTV LGQPKAAPSV TLFPPSSEEL QANKATLVCL ISDFYPGAVT VAWKADSSPV KAGVETTTPS KQSNNKYAAS SYLSLTPEQW KSHRSYSCQV THEGSTVEKT VAPTECS (Disulfide bridge: H22-H96, H142-H198, H218-L216, H224-H'224, H227-H'227, H259-H319, H365-H423, H'22-H'96, H'142-H'198, H'218-L'216, H'259-H'319, H'365-H'423, L22-L90, L139-L198, L'22-L'90, L'139-L'198)

[Efficacy]
Activin receptor type-2 modulator

[Targets]
ACVR2A
ACVR2B

[Classification]
Target-based classification of drugs > Protein kinases > Receptor serine/threonine kinases (RSTK) > TGFBR2 family > ACVR2A
Target-based classification of drugs > Protein kinases > Receptor serine/threonine kinases (RSTK) > TGFBR2 family > ACVR2B

[Comment]
Prevention and treatment of muscle wasting

[Cross-references]
CAS: 1356922-05-8
PubChem: 254741581
